PET191 (SGD:S000003795)
Organism: Saccharomyces cerevisiae S288C
Type: Gene Ontology causal activity model

Annotated activities:
- PET191 acts in mitochondrial respiratory chain complex IV assembly [mutant phenotype: PMID 18503002]
- PET191 has no recorded molecular function [no data found: GO_REF:0000015]
Other statements:
- PET191 (located in mitochondrial inner membrane) [direct assay: PMID 18503002]
- PET191 (located in mitochondrial intermembrane space) [direct assay: PMID 22984289]
- PET191 (located in mitochondrion) [high throughput direct assay: PMID 16823961]